References for The Acid-fast Bacterial, Outer Membrane Porin (AFB-OMP) Family (TC 1.B.50)

Siroy, A., C. Mailaender, D. Harder, S. Koerber, F. Wolschendorf, O. Danilchanka, Y. Wang, C. Heinz, and M. Niederweis. (2008). Rv1698 of Mycobacterium tuberculosis represents a new class of channel-forming outer membrane proteins. J. Biol. Chem. 283: 17827-17837.
Wolschendorf, F., D. Ackart, T.B. Shrestha, L. Hascall-Dove, S. Nolan, G. Lamichhane, Y. Wang, S.H. Bossmann, R.J. Basaraba, and M. Niederweis. (2011). Copper resistance is essential for virulence of Mycobacterium tuberculosis. Proc. Natl. Acad. Sci. USA 108: 1621-1626.